Curated chemical-gene interactions, Comparative Toxicogenomics Database
Organism: Xenopus laevis

Effects on cell and tissue processes:
- [the compound co-treated with terics co-treated with Nonidet P-40 co-treated with Ethylene Glycol co-treated with n-butoxyethanol co-treated with naphthalene] results in decreased cellular response to virus, in Kidney (PMID 30011011)
- [[the compound co-treated with terics co-treated with Nonidet P-40 co-treated with Ethylene Glycol co-treated with n-butoxyethanol co-treated with naphthalene] results in decreased cellular response to virus] which results in decreased expression of TNF.L mRNA, in Kidney (PMID 30011011)
- [the compound co-treated with terics co-treated with Nonidet P-40 co-treated with Ethylene Glycol co-treated with n-butoxyethanol co-treated with naphthalene] affects regulation of defense response to virus by host, in Kidney (PMID 30011011)
- [[the compound co-treated with terics co-treated with Nonidet P-40 co-treated with Ethylene Glycol co-treated with n-butoxyethanol co-treated with naphthalene] affects regulation of defense response to virus by host] which results in decreased expression of TNF.L mRNA, in Kidney (PMID 30011011)

Compound: cumene (MeSH C015763)
